Source: MetaCyc pathway diagram

Processes:
1. dopamine quinone + A(H2) => H+ + 2-descarboxy-cyclo-dopa + A
2. H+ + A + 2-descarboxy-cyclo-dopa + betalamate => 2-descarboxy-betanidin + A(H2) + H2O
3. 2 dopamine + O2 => 2 H2O + 2 dopamine quinone
   catalysed by: tyrosinase (subunit 1 tyrosinase, subunit 2 tyrosinase)

Pathway name: betacyanin biosynthesis (via dopamine)

Identifier: PWY-5439
